Beta-D-galactosylceramide
=========================

SwissLipids class SLM:000389698.
Parent class: Hexosyl ceramide
Formula: C10H17NO8R2
SMILES: [C@H]([C@@H](*)O)(NC(=O)*)CO[C@@H]1O[C@@H]([C@@H]([C@@H]([C@H]1O)O)O)CO
ChEBI: CHEBI:36498
Subclasses: Galactosyl ceramide (d18:1(4E)); Galactosyl ceramide (d18:0)
Lipid structures in the class: 1
PMIDs: 10861297, 16934889, 9030544, 9125199